Wnt
Source: NetPath, through Pathway Commons. Organism: Homo sapiens.
Genes (106): AKT1, APC, ARHGEF4, ARRB1, ARRB2, AXIN1, AXIN2, BCL9, BTRC, CCND1, CDH1, CDH2, CDK6, CHD7, CHRNA7, CSNK1A1, CSNK1D, CSNK1E, CTBP1, CTBP2, CTNNB1, DAAM1, DAB2, DIXDC1, DKK1, DVL1, DVL2, DVL3, FRAT1, FRAT2, FRZB, FZD1, FZD10, FZD2, FZD3, FZD4, FZD5, FZD6, FZD7, FZD8, FZD9, GCKR, GPC3, GSK3A, GSK3B, ILK, JUP, KL, KREMEN1, LEF1, LRP1, LRP5, LRP6, MAP2K4, MAP3K1, MAP3K4, MAPK8, MARK2, MESD, NFATC2, NHERF1, NLK, PAX2, PI4K2A, PIN1, PIP5K1B, PPARG, PPP1CA, PPP1R1B, PPP2CA, PRKACA, PRKCA, PRKCB, PRKCG, RAC1, RHOA, ROR1, ROR2, RSPO1, RSPO2, RSPO3, RYK, SETDB1, SFRP1, SFRP2, SFRP4, SMAD1, SOX1, TCF3, TCF4, TCF7L2, WIF1, WNT1, WNT11, WNT2, WNT3, WNT3A, WNT4, WNT5A, WNT5B, WNT6, WNT7A, WNT7B, WNT9A, WNT9B, YWHAB
These relations were computed from reaction records, so a cited paper may support only one of the underlying steps.

Relations between its molecules:
CSNK1A1 changes the state of CTNNB1 [PMID 9065402, 9312064, 9482734, 10023673, 10421629, 10488109 and 56 more].
CSNK1E changes the state of APC [PMID 9312064, 9482734, 10023673, 10488109, 11487578, 12000790 and 4 more]; DVL2 [PMID 10517632, 10535959, 10656974, 11425858, 11818547, 12556519 and 8 more]; DVL3 [PMID 10517632, 10535959, 10656974, 11425858, 11818547, 12556519 and 6 more].
GSK3B changes the state of APC [PMID 9312064, 9482734, 10023673, 10421629, 10488109, 10581160 and 15 more]; CTNNB1 [PMID 8666229, 9065402, 9233789, 9312064, 9482734, 9990852 and 126 more].
ILK changes the state of GSK3B [PMID 9736715, 12629168, 15207235, 16799642, 17107957, 17182785 and 4 more].
PRKACA changes the state of PPP1R1B [PMID 6296685, 6501302, 11717349, 11880652, 15536496, 15726118 and 11 more].
CSNK1A1 controls phosphorylation of CTNNB1 [PMID 9065402, 9312064, 9482734, 10023673, 10488109, 11955436 and 48 more].
CSNK1D controls phosphorylation of DVL2 [PMID 17244647, 19276368, 22609948, 29426949, 31579410, 32888647]; DVL3 [PMID 17244647].
CSNK1E controls phosphorylation of APC [PMID 11487578, 15327768, 22617229, 24722208]; DVL1 [PMID 10517632, 10535959, 10656974, 11425858, 11818547, 12556519 and 3 more]; DVL2 [PMID 10517632, 10656974, 17244647, 19276368, 22609948, 29426949 and 2 more]; DVL3 [PMID 10517632, 10656974, 17244647, 23749302, 24993822, 27486244].
GCKR controls phosphorylation of GSK3B [PMID 16914735].
GSK3A controls phosphorylation of LRP6 [PMID 14731402, 16341017, 16890161, 17400545, 17569865, 17804805 and 34 more]; ROR2 [PMID 17986005].
GSK3B controls phosphorylation of APC [PMID 15327768, 17910481]; CTNNB1 [PMID 8666229, 9065402, 9233789, 9312064, 9482734, 9990852 and 117 more]; ROR2 [PMID 17986005].
ILK controls phosphorylation of GSK3B [PMID 9736715, 12629168, 15207235, 16799642, 17107957, 17182785 and 3 more].
MAPK8 controls phosphorylation of PAX2 [PMID 11700324].
MARK2 controls phosphorylation of DVL3 [PMID 11433294].
NLK controls phosphorylation of LEF1 [PMID 10380924, 10391247, 12482967, 12556497, 15066285, 15473860 and 5 more]; TCF4 [PMID 12556497].
PRKACA controls phosphorylation of PPP1R1B [PMID 6296685, 6501302, 11717349, 11880652, 15536496, 15726118 and 11 more].
Each of PRKCA, PRKCB, PRKCG controls phosphorylation of DVL2 [PMID 12958364, 17199046].
ROR2 controls phosphorylation of YWHAB [PMID 18615587].
Found in complexes with one another: WNT11, WNT3A, WNT4, WNT5A, WNT5B, WNT7A, WNT9A.
Found in complexes with one another: DKK1, MESD, WNT3A.
Found in complexes with one another: FZD8, WNT3A [PMID 14734786].
Found in complexes with one another: APC, AXIN1, CTNNB1 [PMID 10906131, 11157977, 11818547, 14681455, 16188939, 23169527 and 2 more].
Found in complexes with one another: AXIN1, DVL1, GSK3B [PMID 10906131, 11157977, 11818547, 14681455, 15972957, 23169527 and 3 more].
Found in complexes with one another: AXIN1, CDH2, CTNNB1 [PMID 15908431].
Found in complexes with one another: AXIN1, DVL3.
Found in complexes with one another: AXIN1, MAP3K4 [PMID 15262978].
Found in complexes with one another: AKT1, ARHGEF4, DVL1, GSK3B.
Found in complexes with one another: APC, GSK3B [PMID 10906131, 11157977, 14681455, 23169527, 25200911].
Found in complexes with one another: CSNK1E, GSK3B.
Found in complexes with one another: BCL9, CTNNB1 [PMID 25312469].
Found in complexes with one another: CSNK1A1, CTNNB1.
Found in complexes with one another: CHD7, NLK, SETDB1.
Found in complexes with one another: LEF1, NLK.
Found in complexes with one another: FZD8, RYK.
Found in complexes with one another: DIXDC1, DVL2.
Found in complexes with one another: FZD10, FZD5.
Found in complexes with one another: PI4K2A, PIP5K1B [PMID 19561074].
Found in complexes with one another: WNT1, WNT2.
AKT1 interacts with AXIN1 [PMID 11278246]; GCKR [PMID 16914735]; GSK3B [PMID 8524413, 11035810, 11278246, 14645548, 14701753, 15470047 and 15 more].
APC interacts with AXIN1 [PMID 9734785, 10228155, 10811618, 11297546, 15327768, 16199882 and 10 more]; AXIN2 [PMID 9554852, 10966653]; BTRC [PMID 10074433, 10228155, 19615732, 25900982, 28514442, 29045831 and 2 more]; CHRNA7 [PMID 17507554]; CTNNB1 [PMID 8259519, 8628279, 8638126, 9286858, 9707618, 10545404 and 35 more]; GSK3B [PMID 8638126, 10228155, 11251183, 16199882, 21118991, 23602568 and 4 more]; ILK [PMID 16799642]; JUP [PMID 7651399, 8074697, 8628279, 9298899, 11707392, 20936779 and 2 more].
ARHGEF4 interacts with GCKR [PMID 16914735].
ARRB1 interacts with DVL1, DVL2 [PMID 11742073].
ARRB2 interacts with DVL2 [PMID 12958364, 36398662]; FZD4 [PMID 12958364].
AXIN1 interacts with BTRC [PMID 10228155, 22682247, 24976009, 25900982, 29045831, 29789528 and 1 more]; CSNK1A1 [PMID 11884395, 11955436, 17510365, 19244247, 22682247, 26496610]; CTNNB1 [PMID 9482734, 9501208, 9734785, 10228155, 12000790, 12421363 and 30 more]; DAB2 [PMID 12805222]; DIXDC1, MAP2K4 [PMID 15262978]; DVL1 [PMID 9482734, 10428961, 11113207, 11278246, 18632848, 33786993]; DVL2 [PMID 10329628, 10829020, 21245303, 22773187, 23892894, 29659741 and 2 more]; DVL3 [PMID 12805222, 20128690, 22682247]; FRAT1 [PMID 10428961, 10481074]; GSK3B [PMID 9482734, 9501208, 9734785, 10228155, 10481074, 11738041 and 43 more]; LRP5 [PMID 11336703, 18632848, 18762581, 19075000]; LRP6 [PMID 12897152, 16890161, 19107203, 20128690, 22682247, 23892894 and 3 more]; MAP3K1 [PMID 10829020, 11884395, 15262978, 20128690, 22682247, 24135036]; PPP2CA [PMID 9920888, 10644691, 17510365, 19131971, 22682247, 35530152].
AXIN2 interacts with CTNNB1 [PMID 9554852, 9566905, 10966653, 17510365, 22056988, 27684187]; GSK3B [PMID 9554852, 9566905, 10966653, 12183362, 23455922, 23602568 and 6 more].
BCL9 interacts with CTNNB1 [PMID 11955446, 15294866, 15371335, 16630820, 17052462, 24360964 and 2 more]; TCF4 [PMID 11955446].
BTRC interacts with CTNNB1 [PMID 9990852, 10023660, 10074433, 10228155, 12114015, 12820959 and 55 more]; GSK3B [PMID 10228155, 24451375].
CCND1 interacts with CTNNB1 [PMID 11836555, 15592430, 15829968, 17208333, 17289029].
CDH1 interacts with CTNNB1 [PMID 7542250, 7876318, 7954478, 8227214, 9214391, 9233779 and 61 more].
CDH2 interacts with CTNNB1 [PMID 8120095, 11821434, 11835406, 12077367, 12151522, 12604612 and 12 more]; JUP [PMID 1639850, 7650039, 8120095, 14625392, 17098867, 22939629]; LRP5, LRP6 [PMID 19075000].
CDK6 interacts with CTNNB1 [PMID 17208333, 25241761].
CHD7 interacts with PPARG [PMID 17952062].
CSNK1A1 interacts with NFATC2 [PMID 16880514].
CSNK1E interacts with DVL1 [PMID 11425858, 11487578, 11818547, 14966280].
CTBP1 interacts with TCF7L2 [PMID 12711682, 15525529, 26350900].
CTBP2 interacts with TCF4 [PMID 12711682].
CTNNB1 interacts with GSK3B [PMID 8638126, 9482734, 9501208, 9566905, 10074433, 10228155 and 35 more]; JUP [PMID 8120095, 8628279, 9535896, 11136974, 11712088, 11713476 and 8 more]; LEF1 [PMID 8757136, 9065403, 9419974, 10085258, 10890911, 10958684 and 23 more]; NLK [PMID 12556497]; PIN1 [PMID 11533658, 15829968]; SOX1 [PMID 15110721, 22767186]; TCF3 [PMID 9488439, 12107263]; TCF4 [PMID 9488439, 11713476, 11955446, 12657632, 12727872, 15060161 and 34 more].
DAAM1 interacts with RHOA [PMID 11779461, 18162551, 18218625, 25241761, 28514442, 31871319 and 2 more].
DAB2 interacts with DVL3 [PMID 12805222].
DIXDC1 interacts with DVL2 [PMID 15262978, 20823832]; MAP2K4, MAP3K4, RAC1 [PMID 15262978].
DKK1 interacts with LRP5 [PMID 11448771, 11516963, 15035989, 26186194, 28514442, 33961781]; LRP6 [PMID 11357136, 11448771, 15035989, 19339249, 20093360, 21944579 and 6 more].
DVL1 interacts with FRAT1 [PMID 10428961]; GCKR [PMID 16914735]; PI4K2A, PIP5K1B [PMID 19561074]; RAC1 [PMID 12533515]; SMAD1 [PMID 12650946, 16621789].
DVL2 interacts with FZD4 [PMID 12958364, 208025361]; PRKCA, PRKCB, PRKCG [PMID 12958364]; RAC1 [PMID 12533515, 15262978]; RHOA [PMID 12533515].
FRAT1 interacts with GSK3B [PMID 10428961, 10481074, 11738041, 12095675, 23455922, 23602568 and 2 more]; LRP5 [PMID 15699046].
FRAT2 interacts with GSK3B [PMID 11738041, 15073180, 23455922, 33961781].
FRZB interacts with WNT3A [PMID 17462603]; WNT5A [PMID 9326585].
FZD1 interacts with LRP1, LRP6 [PMID 14739301]; WNT1, WNT2, WNT3 [PMID 10557084]; WNT3A [PMID 10557084, 14739301]; WNT7B [PMID 15923619].
FZD10 interacts with WNT7A [PMID 18567805]; WNT7B [PMID 15923619].
FZD2 interacts with ROR2 [PMID 12839624]; WNT3A [PMID 19910923, 29748286]; WNT5A [PMID 19910923].
FZD3 interacts with WNT2 [PMID 19038973]; WNT5A [PMID 17804197].
FZD4 interacts with NHERF1 [PMID 20802536]; WNT3A [PMID 19020754]; WNT7B [PMID 15923619].
FZD5 interacts with ROR2 [PMID 12839624]; WNT3A [PMID 17117926, 29748286]; WNT7A [PMID 12857724, 18230341, 18567805].
FZD6 interacts with SFRP1 [PMID 10347172]; WNT4 [PMID 15265686].
FZD7 interacts with WNT3 [PMID 18313787, 21314951]; WNT7A [PMID 19497282].
FZD8 interacts with LRP5 [PMID 11448771]; LRP6 [PMID 11029007, 11448771, 15908424, 20093360]; RSPO1, RSPO3 [PMID 17976036]; WNT1 [PMID 11448771, 15454084]; WNT3A, WNT5A, WNT5B [PMID 20093360].
FZD9 interacts with WNT2 [PMID 12138115, 19038973]; WNT7A [PMID 15705594].
GCKR interacts with GSK3B [PMID 16914735].
GPC3 interacts with WNT5A [PMID 14610063].
GSK3B interacts with ILK [PMID 9736715, 16799642, 22767580].
KL interacts with WNT1, WNT3, WNT4, WNT5A [PMID 17690294].
KREMEN1 interacts with RSPO1 [PMID 17804805].
LEF1 interacts with NLK [PMID 12556497, 12901858, 20194509, 24394665].
LRP5 interacts with WNT1 [PMID 11336703].
LRP6 interacts with MESD [PMID 19339249]; RSPO1 [PMID 17400545, 17976036]; RSPO3 [PMID 17976036]; WNT1 [PMID 11029007, 11448771]; WNT3A [PMID 12897152, 14739301, 15459103, 19339249, 19910923, 20093360 and 3 more]; WNT5A [PMID 19056682, 19910923]; WNT9B [PMID 20093360].
NLK interacts with PPARG [PMID 17952062]; TCF4 [PMID 12556497].
PPARG interacts with SETDB1 [PMID 17952062].
PPP1CA interacts with PPP1R1B [PMID 9108011, 17683050, 19651774].
ROR1 interacts with WNT3 [PMID 15388793]; WNT5A [PMID 18287027].
ROR2 interacts with WNT1, WNT3A [PMID 15388793, 18762249]; WNT2, WNT3, WNT4, WNT6, WNT7A [PMID 15388793]; WNT5A [PMID 12839624, 15388793, 18287027, 18762249]; WNT5B [PMID 15388793, 19486338].
Each of RSPO1, RSPO2, RSPO3 interacts with WNT1 [PMID 17976036].
RYK interacts with WNT1, WNT3A [PMID 15454084].
SFRP1 interacts with WNT1 [PMID 10347172, 10523516]; WNT2 [PMID 10347172]; WNT3A [PMID 17462603]; WNT4 [PMID 11287180]; WNT5A [PMID 17462603, 19300477].
SFRP2 interacts with WNT3A [PMID 17462603, 19109969]; WNT4 [PMID 9853965]; WNT5A [PMID 17462603].
SFRP4 interacts with WNT7A [PMID 18567805].
WIF1 interacts with WNT11 [PMID 19755491, 22986341]; WNT3A, WNT5B, WNT9A [PMID 19755491]; WNT4 [PMID 15555925, 19755491]; WNT5A [PMID 19755491, 26342861]; WNT7A [PMID 19755491, 22986341, 26342861].